Reaction: a TNF-alpha precursor (MNXM13046) + H2O (WATER) = an active TNF-alpha (MNXM15695) + C-terminal proteinogenic amino-acid residue (MNXM729060)
Not balanced or not checked.
Compounds:
- a TNF-alpha precursor (MNXM13046; metacycM:TNF-alpha)
- H2O (WATER; mnx:WATER), H2O, charge 0, SMILES [H]O[H]
- an active TNF-alpha (MNXM15695; metacycM:active-TNF)
- C-terminal proteinogenic amino-acid residue (MNXM729060; chebi:90782), C2H2NO2*2, charge -1, SMILES [*]N[C@@H]([*])C(=O)[O-]

The same reaction in each source database:
- MetaCyc: H2O + a TNF-alpha precursor => an active TNF-alpha + a peptide

Names: ADAM 17 endopeptidase
EC numbers: 3.4.24.86 (ADAM 17 endopeptidase)
Source identifiers: MetaCyc 3.4.24.86-RXN
MetaNetX MNXR115543
